One subsystem of iLJ478, a genome-scale metabolic model of Thermotoga maritima MSB8: 4 reactions and 3 genes.

- L-Rhamnose <=> L-Rhamnulose in the cytosol. L-rhamnose isomerase (EC 5.3.1.14), encoded by TM1071.
- ATP + L-Rhamnulose => ADP + H+ + L-Rhamnulose 1-phosphate in the cytosol. Rhamnulokinase (EC 2.7.1.5), encoded by TM1073.
- L-Rhamnulose 1-phosphate <=> Dihydroxyacetone phosphate + L-Lactaldehyde in the cytosol. Rhamnulose-1-phosphate aldolase (EC 4.1.2.19), encoded by TM1072.
- H2O + L-Lactaldehyde + NAD+ <=> 2 H+ + L-Lactate + NADH in the cytosol. Lactaldehyde dehydrogenase (EC 1.2.1.22), no gene assigned.

Subsystem: Rhamnose Metabolism